Automatic matches of the figure's words to Homo sapiens gene names (unchecked): WIF1, CDH1, CTNNB1, INTS6L, SUMF1, IDS, FGF5, ACTB, FLNA, USP9X, TSC1, TSC2, RPS6, EIF4E, RPS6KA6

Caption: Schematic representation of the mutated proteins in four patients colored with red, green, cyan, and brown with arrangements of their roles on Wnt and mTOR signaling pathways.
Paper: Protein–Protein Interaction Network Extraction Using Text Mining Methods Adds Insight into Autism Spectrum Disorder. Leena Nezamuldeen, et al. Biology (Basel). 2023 Oct;12(10). PMC10604135, F6
Pathway figure: Mutated proteins in four patients colored with red, green, cyan, and brown with arrangements of their roles on Wnt and mTOR signaling pathways
